EC 1.8.2.3: sulfide-cytochrome-c reductase (flavocytochrome c)

Class: Oxidoreductases (EC 1.-.-.-) > Acting on a sulfur group of donors (EC 1.8.-.-) > With a cytochrome as acceptor (EC 1.8.2.-)
Reaction catalysed:
- hydrogen sulfide + 2 Fe(III)-[cytochrome c] = sulfur + 2 Fe(II)-[cytochrome c] + H(+)
Rhea reactions: hydrogen sulfide + 2 Fe(III)-[cytochrome c] = sulfur + 2 Fe(II)-[cytochrome c] + H(+) (RHEA:30223)

Swiss-Prot proteins (2 in 2 organisms):
- Allochromatium vinosum (strain ATCC 17899 / DSM 180 / NBRC 103801 / NCIMB 10441 / D) (Chromatium vinosum): fccB (Q06530)
- Chlorobaculum thiosulfatiphilum (Chlorobium limicola f.sp. thiosulfatophilum): P20161
